Integrative pathway analysis
A multivariate approach to the integration of multi-omics datasets. Chen Meng, et al. BMC Bioinformatics. 2014;15:162-162. PMC4053266, F3

Integrative pathway analysis. (A) Shows the coordinates of proteins from the proteomics dataset (see as Figure F), where proteins from the leukemia tail are highlighted. In contrast to the microarray data, leukemia features are clearly represented in the proteome dataset. (B) The leukocyte extravasation signaling pathway is significantly enriched in analysis resulting from integration of leukemia features from all platforms. Colors indicate features from different datasets. (C) Melanocyte development and pigmentation signaling pathway was enriched in melanoma genes.

Automatic matches of the figure's words to Homo sapiens gene names (unchecked): TEC, RHOH, CXCR4, PECAM1, ICAM3, ICAM1, VCAM1, MITF, PAX3, SOX10, RHOA, BCL2, DCT
